DED81 (SGD:S000001061)
GO-CAM causal activity model. Organism: Saccharomyces cerevisiae S288C.

Annotated activities:
- DED81 has asparagine-tRNA ligase activity [PMID 9605503]
- DED81 has no recorded biological process [GO_REF:0000015]
Other statements:
- DED81 (located in cytosol) [PMID 9605503]